competence protein ComER
KEGG ortholog K02239
Symbol: comER

Functional classification
KEGG Orthology (KO) > Brite Hierarchies > Protein families: signaling and cellular processes > Secretion system
Secretion system > Type II secretion system > Competence-related DNA transformation transporter (DNA-T) core components

Genes in model organisms
Bacillus subtilis subsp. subtilis 168: comER

Cross-references
COG: COG0345
